Organism: Homo sapiens
Specific function: Activator of the canonical Wnt signaling pathway by acting as a ligand for LGR4-6 receptors (PubMed:29769720). Upon binding to LGR4-6 (LGR4, LGR5 or LGR6), LGR4-6 associate with phosphorylated LRP6 and frizzled receptors that are activated by extracellular Wnt receptors, triggering the canonical Wnt signaling pathway to increase expression of target genes. Also regulates the canonical Wnt/beta-catenin-dependent pathway and non-canonical Wnt signaling by acting as an inhibitor of ZNRF3, an important regulator of the Wnt signaling pathway. Acts as a ligand for frizzled FZD8 and LRP6. May negatively regulate the TGF-beta pathway. Has a essential roles in ovary determination. Regulates Wnt signaling by antagonizing DKK1/KREM1-mediated internalization of LRP6 through an interaction with KREM1 (PubMed:17804805).
Domains: TSP_1 (PF00090), Furin-like_2 (PF15913)

Associated metabolites:
TGF-beta

Pathways:
Wnt signaling pathway (map04310)

Gene Ontology:
Biological process: positive regulation of protein phosphorylation; Wnt receptor signaling pathway; positive regulation of Wnt receptor signaling pathway; positive regulation of canonical Wnt receptor signaling pathway; regulation of receptor internalization
Cellular component: nucleus; extracellular region
Molecular function: heparin binding; receptor binding; G protein-coupled receptor binding

References:
PMID 14702039, PMID 15489334, PMID 16710414, PMID 16109882, PMID 17041600, PMID 17804805, PMID 21909076, PMID 21727895, PMID 22615920, PMID 29769720, PMID 23809763, PMID 23756652, PMID 23756651

Protein: R-spondin-1 (gene RSPO1, UniProt Q2MKA7, HMDBP14467); also called Roof plate-specific spondin-1, hRspo1